Ortholog: G protein-coupled receptor family C group 5 member C
KEGG ortholog K04620
Symbol: GPRC5C

Genes in model organisms:
  Homo sapiens (human): GPRC5C
  Rattus norvegicus (rat): Gprc5c
